Regulon: Zur regulon
Species: Kytococcus sedentarius DSM 20547
Database: RegPrecise 3
Biological process: Zinc homeostasis
Effector: Zinc ion, (Zn2+)
Regulator family: FUR
Regulator locus tag: Ksed_11800
Regulog: Zur - Actinobacteria
Regulator type: Transcription factor
Regulation mode: repressor
Size: 4 genes in 1 operons
Method: comparative genomics reconstruction; positions are relative to the first gene's start codon

Regulated operons:
- znuA-znuC-znuB-zur. Site: ACCTGAGAATCATTGTCATGC at -17 (score 4.2). Genes: znuA (Ksed_11830): Zinc ABC transporter, periplasmic-binding protein ZnuA; znuC (Ksed_11820): Zinc ABC transporter, ATP-binding protein ZnuC; znuB (Ksed_11810): Zinc ABC transporter, inner membrane permease protein ZnuB; zur (Ksed_11800): Zinc uptake regulation protein Zur.
